ethiin metabolism

Organisms with evidence: Allioideae, Allium cepa, Allium tuberosum
Source: PlantCyc 17.0

Identifier: PWY-5708
Pathway class: Sulfur-Containing Secondary Compound Biosynthesis
Part of: superpathway of Allium flavor precursors
Expected taxonomic range: Allioideae
References: PMID 17174334, 1385120, 16010345, 9799098, 15234988, 15652575

Summary:
Plants belonging to Allioideae, have been valued both for flavor and medicinal purposes throughtout the world. Uncrushed whole chive Allium tuberosum bulbs contain cysteine sulfoxides and γ-glutamylcysteines as the major organosulfur compounds, in equal amounts. The odorless nonprotein ethiin is one of the substrates which is acted upon by the allinase enzyme [PMID 1385120]. The enzyme and substrate are compartmentalized in the vacoules and cell cytoplasm respectively [PMID 17174334]. The characteristic pungent odor is emitted only when the tissue is crushed and the enzyme binds to the substrate. The degradation of allium organosulphur compounds occurs mainly in bulbs of many of the Allioideae and the allinase enzyme has been purified from bulbs as well as leaves and also from a number of other plants including Acacia and Brassicaceae members [PMID 1385120]. Allinases are now reported from a wide variety of organsims including bacteria and fungi. The variety and composition of organosulfur compounds in Allium is explained by the kinetics of cysteine sulfoxide hydrolysis and the reactivity of the initial sulfenic acids [PMID 16010345] and Allium tuberosum contains all the different types of allin cysteine sulfoxides [PMID 9799098]. Allinases require pyridoxal 5'-phosphate as a cofactor, after binding alliin it is converted to allylsulfenate [PMID 17174334], which reacts spontaneously to form allicin, a parent compound of a number of other sulfur-containing compounds such as thiosulfinates, allyl sulfides, dithiines and ajoenes [PMID 17174334]. The biosynthesis of the flavor precusors of ethiin is still not completely understood [PMID 15234988] although, there are proposed pathways with partial experimental proof. Hence, currently only the degradation of the ethiin [PMID 15652575] is shown here.

Reaction steps:
1. O-acetyl-L-serine + ethanethiol => S-ethyl-L-cysteine + acetate + H+ (RXN-8919)
   no enzyme is linked to this step in the database
2. S-ethyl-L-cysteine + dioxygen + H2O => ethiin + hydrogen peroxide (EC 1.8.3; RXN-8915)
   enzyme: oxidase [Allium cepa], encoded by oxidase. Note: The oxidationof S-allyl-L-cysteine to alliin was examined with callus tissue of Allium cepa bulbs. The enzymatic degradation and isomer formation was analyzed and shown to be (+)S-allyl-L-cysteine sulfoxide and no (-)S-allyl-L-cysteine sulfoxide was formed in the cells. The presence of a specific oxidase in the cells is suggested but its remains to be confirmed.
   enzyme: ethiin oxidase [Allium cepa], gene not recorded. Note: The oxidationof S-allyl-L-cysteine to ethiin was examined with callus tissue of Allium cepa bulbs. The enzymatic degradation and isomer formation was analyzed and shown to be (+)S-allyl-L-cysteine sulfoxide and no (-)S-allyl-L-cysteine sulfoxide was formed in the cells. The presence of a specific oxidase in the cells is suggested but its remains to be confirmed.
3. ethiin => ethylsulfenate + 2-aminoprop-2-enoate + H+ (EC 4.4.1.4; RXN-8916)
   enzyme: S-alk(en)-L-cysteine sulfoxide lyase [Allium tuberosum], encoded by alliinase; inhibited by hydroxylamine; evidence: PMID 9799098. Note: A cDNA clone was isolated from shoots of Chinese chive Allium tuberosum. The cDNA was recombinantly expressed in E.coli and yeast as a catalytically active form. The molecular weight of the protein was determined at 54.0 kDa and it was shown to catalyze the conversion of S-alkenyl-L-cysteine sulfoxide to volatile odorous sulfur containing metabolites of Allium species.
   enzyme: cysteine sulfoxide lyase [Allium cepa], encoded by cysteine sulfoxide lyase; evidence: PMID 10759524. Note: A cDNA clone was isolated from onion Allium cepa root. The cDNA was recombinantly expressed and the molecular weight of the protein was detrmined at 56.5 kDa. The protein was shown to have both cysteine lyase as well as cysteine sulfoxide lyase activities. The protein catalyzed the conversion of sulfoxides substrates methiin, ethiin and propiin as well as L-cysteine and S-methyl-L-cysteine, unlike other alliinases from Allium which are inactive against L-cysteine.
4. 2 ethylsulfenate => diethyl thiosulfinate + H2O (RXN-16200; spontaneous)
5. 2-aminoprop-2-enoate + H2O => pyruvate + ammonium (RXN-8899; spontaneous)

Genes (3): oxidase, alliinase, cysteine sulfoxide lyase
